Dolichyl-diphosphooligosaccharide--protein glycosyltransferase subunit STT3A (gene STT3A, UniProt P46977, HMDBP02781, locus 11q23.3); also called B5, Integral membrane protein 1, Oligosaccharyl transferase subunit STT3A, STT3-A, Transmembrane protein TMC

Organism: Homo sapiens
Type: enzyme
EC: 2.4.99.18
Location: Endoplasmic reticulum membrane; Multi-pass membrane protein
General function: Involved in oligosaccharyl transferase activity
Specific function: Catalytic subunit of the N-oligosaccharyl transferase (OST) complex which catalyzes the transfer of a high mannose oligosaccharide from a lipid-linked oligosaccharide donor to an asparagine residue within an Asn-X-Ser/Thr consensus motif in nascent polypeptide chains. N-glycosylation occurs cotranslationally and the complex associates with the Sec61 complex at the channel-forming translocon complex that mediates protein translocation across the endoplasmic reticulum (ER). SST3A seems to be involved in complex substrate specificity. STT3A is present in the majority of OST complexes and mediates cotranslational N-glycosylation of most sites on target proteins, while STT3B-containing complexes are required for efficient cotranslational glycosylation and mediate glycosylation of sites that have been skipped by STT3A.
Domains: STT3 (PF02516)

Reactions
Dolichyl diphosphooligosaccharide + [protein]-L-asparagine = Dolichyl diphosphate + a glycoprotein with the oligosaccharide chain attached by N-beta-D-glycosyl linkage to a protein L-asparagine (experimental data)
Dolichyl diphosphooligosaccharide + Protein asparagine = Dolichyl diphosphate + Glycoprotein with the oligosaccharide chain attached by N-glycosyl linkage to protein L-asparagine (experimental data; R04216)
Protein asparagine+ = Dolichyl diphosphate+ (experimental data; R05976)

Associated metabolites
Dolichyl diphosphate; L-Asparagine

Pathways
N-Glycan biosynthesis (map00510); protein glycosylation; Protein processing in endoplasmic reticulum (map04141)

Gene Ontology
Biological process: co-translational protein modification; protein N-linked glycosylation via asparagine; post-translational protein modification
Cellular component: integral to membrane; oligosaccharyltransferase complex
Component: cell part; membrane
Function: oligosaccharyl transferase activity; transferase activity, transferring glycosyl groups; catalytic activity; transferase activity; transferase activity, transferring hexosyl groups
Molecular function: dolichyl-diphosphooligosaccharide-protein glycotransferase activity
Process: metabolic process; protein amino acid glycosylation; macromolecule metabolic process; macromolecule modification; protein modification process

References
PMID 19159218, PMID 14702039, PMID 15489334, PMID 12887896, PMID 15835887, PMID 8838310, PMID 8634329